PRDM1: innate immunity interactions
Curated in InnateDB. Organism: Homo sapiens.

GATA3 physically associates with the PRDM1 gene (physical association; PRDM1 DNA). chromatin immunoprecipitation assay, T-helper 1 cell, peripheral blood, PMID 23232398
GATA3 physically associates with the PRDM1 gene (physical association; PRDM1 DNA). chromatin immunoprecipitation assay, T-helper 2 cell, peripheral blood, PMID 23232398
TBX21 (T-bet) physically associates with the PRDM1 gene (physical association; PRDM1 DNA). chromatin immunoprecipitation assay, T-helper 1 cell, peripheral blood, PMID 23232398